MNXR205686: reaction in the MetaNetX namespace

Reaction: 1-O-octadecyl-sn-glycero-3-phosphocholine + Fatty-Acid-Ld-Tg2-Pool = 1-alkyl 2-acylglycerol 3-phosphocholine + H2O
Not balanced or not checked.
Compounds:
- 1-O-octadecyl-sn-glycero-3-phosphocholine (MNXM1106897; chebi:75216), C26H56NO6P, charge 0, SMILES CCCCCCCCCCCCCCCCCCOC[C@@H](O)COP(=O)([O-])OCC[N+](C)(C)C
- Fatty-Acid-Ld-Tg2-Pool (MNXM1563673; vmhM:HC02064), CHO2*, charge 0, SMILES [*]C(=O)O
- 1-alkyl 2-acylglycerol 3-phosphocholine (MNXM1563901; vmhM:ak2gchol_hs), C9H19NO7P*2, charge 1, SMILES [*]OC[C@H](COP(=O)(O)OCC[N+](C)(C)C)OC([*])=O
- H2O (WATER; mnx:WATER), H2O, charge 0, SMILES [H]O[H]

The same reaction in each source database:
- VMH HMR_7615: Water + 1-alkyl 2-acylglycerol 3-phosphocholine => 1-alkyl 2-lysoglycerol 3-phosphocholine + Fatty-Acid-Ld-Tg2-Pool
